EC 4.2.1.51: prephenate dehydratase (BRENDA) (part 1 of 3)
Reaction: prephenate = phenylpyruvate + H2O + CO2
Class: Lyases > Carbon-oxygen lyases > Hydro-lyases
Synonyms: Chorismate mutase/prephenate dehydratase, dehydratase, prephenate, monofunctional prephenate dehydratase, P-protein, cyclohexydienyl dehydratase, CM-PD, PDT, P-protein dehydratase, PheA, prephenate dehydratase, MjPDT, Sa-PDT, Ct-PDT, prephenate dehydratase 1, ADT1, ADT2, ADT6, chorismate mutase-prephenate dehydratase, PDT protein, MtbPDT, chorismate mutase prephenate dehydratase, CM–PDT, AroQ, CM/PDT/PDHG, PpADT-B, PpADT-C, PpADT-G, Cmut1, Gmut9, Gmut11
BRENDA pathways: phenylalanine metabolism
KEGG pathways: Biosynthesis of secondary metabolites; Phenylalanine, tyrosine and tryptophan biosynthesis
MetaCyc pathways: L-phenylalanine biosynthesis I; L-phenylalanine biosynthesis II; L-phenylalanine biosynthesis III (cytosolic, plants)

Protein:
- Cupriavidus necator, Escherichia coli, Acinetobacter calcoaceticus, Corynebacterium glutamicum, Haloarcula vallismortis, Bacillus subtilis, Candida maltosa, Sphingomonas paucimobilis, Salmonella enterica subsp. enterica serovar Typhimurium, Pantoea agglomerans, Amycolatopsis methanolica, Pseudomonas stutzeri, Corynebacterium glutamicum CCRC 11384, Mycobacterium tuberculosis, Mycobacterium tuberculosis H37Rv, Methanocaldococcus jannaschii, Chlorobaculum tepidum, Staphylococcus aureus, Vitis vinifera x Vitis riparia, Vitis vinifera x Vitis vinifera, Arabidopsis thaliana, Methanococcus maripaludis, Escherichia coli W3110 / ATCC 27325 [Friedrich 1976a, Gething 1976, Stewart 1991, Ahmad 1988, Zhang 1998, Davidson 1987, Bertaux 1991, Jensen 1988, Fischer 1987, Follettie 1986, Ozaki 1985, Bode 1985, Baldwin 1983, Baldwin 1981, Krauss 1980, Riepl 1979, Riepl 1978, Friedrich 1976b, Hagino 1974, Dopheide 1972, Davidson 1972, Schmit 1970, Schmit 1969, Bushweller 1989, Xia 1991]
- further papers [Nelms 1992, Ikeda 1993, Vrijbloed 1995, Euverink 1995, Chan 1996, Fischer 1991, Hsu 2004, Liberles 2005, Prakash 2005, Vivan 2006, Kleeb 2006, Tan 2007, Van Vleet 2010, Tzin 2009, Battilana 2009, Bross 2011, Porat 2004, Liu 2013]
- ATCC 11299a; Pseudomonas sp. [Cerutti 1965]
- bifunctional enzyme; Escherichia coli [Zhang 2000]
- tea clones representing both Assam and China varieties growing in Kangra region of India; Camellia sinensis [Sharma 2011]
- A0A1I9WKA1, A0A1I9WKA2, A0A1I9WKA6; Pinus pinaster [El-Azaz 2016]
- ADT3 (Q9ZUY3); Arabidopsis thaliana [Warpeha 2006]
- AF_0227 (O30012); Archaeoglobus fulgidus [Lim 2009]
- MTR1 (A8CF65), Os07g0694600 (Q6Z3Y3) (MTR1 (A8CF65): Oryza sativa subsp. japonica (Rice); Os07g0694600 (Q6Z3Y3): wild-type and Mtr1 mutant); Oryza sativa [Yamada 2008]
- NEQ192 (Q74NC4); Nanoarchaeum equitans [Lim 2009]
- pheA (C7EXK8); Escherichia coli [Wu 2018]
- pheA (C7EXK8) (the enzyme possesses prephenate dehydratase (EC 4.2.1.51) and chorismate mutase activity (EC 5.4.99.5); K06); Escherichia coli, Escherichia coli K06 [Zhou 2010]
- pheA (P57472) (endosymbiont isolated from aphid Acyrthosiphon pisum); Buchnera aphidicola [Jimenez 2000]
- pheA (P9WIC3) (encoded by pheA gene (Rv3838c); H37Rv); Mycobacterium tuberculosis, Mycobacterium tuberculosis H37Rv [Vivan 2008]
- pheA (Q8DUV6); Streptococcus mutans [Shin 2014]
- ZMO1678 (Q5NLV8) (encoded by pheA (ZMO1678) gene; ATCC 31821 wild-type strain); Zymomonas mobilis, Zymomonas mobilis ATCC 31821 [Chavez-Bejar 2008]

Reaction and mechanism:
- prephenate = phenylpyruvate + H2O + CO2 (this enzyme in the enteric bacteria also possesses chorismate mutase activity, EC 5.4.99.5, and converts chorismate into prephenate); Buchnera aphidicola [Jimenez 2000]
- prephenate = phenylpyruvate + H2O + CO2 (this enzyme in the enteric bacteria also possesses chorismate mutase activity, EC 5.4.99.5, and converts chorismate into prephenate, catalytic mechanism, T278 is involved in catalysis); Escherichia coli [Zhang 2000]
- prephenate = phenylpyruvate + H2O + CO2 (this enzyme in the enteric bacteria also possesses chorismate mutase activity, EC 5.4.99.5, and converts chorismate into prephenate, residues Glu64, Thr183, Arg184, and Phe185 might be involved in catalysis and substrate binding); Corynebacterium glutamicum [Hsu 2004]

Natural substrates and products:
- prephenate -> ?; Cupriavidus necator, Escherichia coli, Acinetobacter calcoaceticus, Corynebacterium glutamicum, Haloarcula vallismortis, Bacillus subtilis, Candida maltosa, Sphingomonas paucimobilis, Salmonella enterica subsp. enterica serovar Typhimurium, Pseudomonas sp., Pantoea agglomerans, Amycolatopsis methanolica, Pseudomonas stutzeri [Friedrich 1976a, Gething 1976, Stewart 1991, Ahmad 1988, Zhang 1998, Davidson 1987, Bertaux 1991, Jensen 1988, Fischer 1987, Follettie 1986, Ozaki 1985, Bode 1985, Krauss 1980, Riepl 1979, Riepl 1978, Friedrich 1976b, Hagino 1974, Dopheide 1972, Davidson 1972, Schmit 1970, Schmit 1969, Cerutti 1965, Bushweller 1989, Xia 1991, Nelms 1992]
- prephenate -> ?; further papers [Ikeda 1993, Vrijbloed 1995, Euverink 1995, Chan 1996, Fischer 1991]
- prephenate -> ? (biosynthesis of phenylalanine); Escherichia coli [Baldwin 1983, Baldwin 1981]
- prephenate -> phenylpyruvate + H2O + CO2; Camellia sinensis, Arabidopsis thaliana, Streptococcus mutans, Escherichia coli, Escherichia coli W3110 / ATCC 27325 [Sharma 2011, Bross 2011, Shin 2014, Liu 2013]
- prephenate -> phenylpyruvate + H2O + CO2 (activated G-protein Ga-subunit (GPA1) is directly responsible for the activation of PD1. GCR1, GPA1, and PD1 form all of or part of a signal transduction mechanism responsible for the light-mediated synthesis of phenylpyruvate, Phe, and those metabolites that derive from that Phe); Arabidopsis thaliana [Warpeha 2006]
- prephenate -> phenylpyruvate + H2O + CO2 (converts prephenate to phenylpyruvate in L-phenylalanine biosynthesis); Staphylococcus aureus, Chlorobaculum tepidum [Tan 2007]
- prephenate -> phenylpyruvate + H2O + CO2 (enzyme is a key regulatory enzyme in the phenylalanine-specific pathway); Corynebacterium glutamicum, Corynebacterium glutamicum CCRC 11384 [Hsu 2004]
- prephenate -> phenylpyruvate + H2O + CO2 (first enzyme in the phenylalanine biosynthesis branch of the biosynthetic pathway for aromatic amino acids); Methanococcus maripaludis [Porat 2004]
- prephenate -> phenylpyruvate + H2O + CO2 (involved in biosynthesis of L-phenylalanine); Escherichia coli [Zhang 2000]
- prephenate -> phenylpyruvate + H2O + CO2 (involved in vivo production of high levels of phenylalanine); Buchnera aphidicola [Jimenez 2000]
- prephenate -> phenylpyruvate + H2O + CO2 (key regulator enzyme in L-phenylalanine biosynthesis); Mycobacterium tuberculosis [Prakash 2005]
- prephenate -> phenylpyruvate + H2O + CO2 (the enzyme is a bifunctional chorismate mutase/prephenate dehydratase which also possesses chorismate mutase activity, EC 5.4.99.5, and converts chorismate into prephenate, catalyzes the first to steps in the biosynthesis of L-Phe and L-Tyr); Escherichia coli [Liberles 2005]
- prephenate -> phenylpyruvate + H2O + CO2 (the enzyme is involved in aromatic amino acid biosynthesis); Archaeoglobus fulgidus [Lim 2009]

Substrates and products:
- L-arogenate -> L-phenylalanine + CO2 + H2O; Oryza sativa [Yamada 2008]
- prephenate -> phenylpyruvate + H2O + CO2; Cupriavidus necator, Escherichia coli, Acinetobacter calcoaceticus, Corynebacterium glutamicum, Haloarcula vallismortis, Bacillus subtilis, Candida maltosa, Sphingomonas paucimobilis, Salmonella enterica subsp. enterica serovar Typhimurium, Pseudomonas sp., Pantoea agglomerans, Amycolatopsis methanolica, Pseudomonas stutzeri, Corynebacterium glutamicum CCRC 11384, Buchnera aphidicola, Mycobacterium tuberculosis, Mycobacterium tuberculosis H37Rv, Methanocaldococcus jannaschii, Archaeoglobus fulgidus, Escherichia coli K06, Methanococcus maripaludis, Pinus pinaster [Friedrich 1976a, Gething 1976, Stewart 1991, Ahmad 1988, Zhang 1998, Davidson 1987, Bertaux 1991, Jensen 1988, Fischer 1987, Follettie 1986, Ozaki 1985, Bode 1985, Baldwin 1983, Baldwin 1981, Krauss 1980, Riepl 1979, Riepl 1978, Friedrich 1976b, Hagino 1974, Dopheide 1972, Davidson 1972, Schmit 1970, Schmit 1969, Cerutti 1965, Bushweller 1989]
- prephenate -> phenylpyruvate + H2O + CO2; further papers [Xia 1991, Nelms 1992, Ikeda 1993, Vrijbloed 1995, Euverink 1995, Chan 1996, Fischer 1991, Hsu 2004, Zhang 2000, Jimenez 2000, Vivan 2006, Kleeb 2006, Lim 2009, Zhou 2010, Tzin 2009, Porat 2004, El-Azaz 2016]
- prephenate -> phenylpyruvate + H2O + CO2 (13C isotope effect for conversion of prephenate is 1.0334, the size of this isotope effect suggests that the reaction is concerted. Only residue capable of acting as the general acid needed for removal of the hydroxyl group is threonine-172, which is contained in a conserved TRF motif. More favorable entropy of activation for the enzyme-catalyzed process (25 eu larger than for the acid-catalyzed reaction) may be due to preorganized microenvironment that obviates the need for extensive solvent reorganization, which is consistent with forced planarity of the ring and side chain, which may place the leaving carboxyl and hydroxyl out of plane. Such distortion of the substrate may be a major contributor to catalysis); Methanocaldococcus jannaschii [Van Vleet 2010]
- prephenate -> phenylpyruvate + H2O + CO2 (at the interface two ACT regulatory domains create two highly conserved pockets. Upon binding of the L-Phe inside the pockets, PDT transits from an open to a closed conformation); Staphylococcus aureus, Chlorobaculum tepidum [Tan 2007]
- prephenate -> phenylpyruvate + H2O + CO2 (bifunctional enzyme, PDT activity with prephenate and ADT activity with arogenate); Oryza sativa [Yamada 2008]
- prephenate -> phenylpyruvate + H2O + CO2 (bifunctional enzyme, prephenate dehydratase-arogenate dehydratase, preference for arogenate as substrate indicates primary function as an arogenate dehydratase (ADT)); Oryza sativa [Yamada 2008]
- prephenate -> phenylpyruvate + H2O + CO2 (prephenate dehydratase part of trifunctional enzyme); Nanoarchaeum equitans [Lim 2009]
- prephenate -> phenylpyruvate + H2O + CO2 (spectrophotometric assay by measuring the appearance of phenylpyruvate); Archaeoglobus fulgidus [Lim 2009]
- prephenate -> phenylpyruvate + H2O + CO2 (the enzyme is a bifunctional chorismate mutase/prephenate dehydratase which also possesses chorismate mutase activity, EC 5.4.99.5, and converts chorismate into prephenate. L-Phe binds with positive cooperativity and the binding shifts the protein from dimeric to less active tetrameric and higher oligomeric forms); Escherichia coli [Liberles 2005]
- prephenate -> phenylpyruvate + H2O + CO2 (the enzyme is absolutely dependent on the presence of catalytic as well as the regulatory domains for optimum enzyme activity. The enzyme is monofunctional and does not possess any chorismate mutase activity); Mycobacterium tuberculosis [Prakash 2005]

Metals and ions:
- KCl; Methanococcus maripaludis [Porat 2004]
- potassium phosphate (1.4-2 M, activation); Acinetobacter calcoaceticus [Ahmad 1988]

Activators (+):
- 2-amino-3-phenylpropanol (activation); Sphingomonas paucimobilis [Krauss 1980]
- 3-Aminotyrosine (activation); Corynebacterium glutamicum [Hagino 1974]
- beta-(4-aminophenyl)-DL-alanine (activation); Sphingomonas paucimobilis [Krauss 1980]
- beta-(4-aminophenyl)-DL-serine (activation); Sphingomonas paucimobilis [Krauss 1980]
- beta-(4-fluorophenyl)-DL-alaine (activation); Sphingomonas paucimobilis [Krauss 1980]
- beta-phenyl-DL-serine (activation); Sphingomonas paucimobilis [Krauss 1980]
- bovine serum albumin (activation); Escherichia coli [Dopheide 1972]
- D-tyrosine (activation); Sphingomonas paucimobilis, Corynebacterium glutamicum [Krauss 1980, Hagino 1974]
- DL-tyrosine (activation); Sphingomonas paucimobilis [Krauss 1980]
- L-isoleucine (activation); Corynebacterium glutamicum [Hagino 1974]
- L-isoleucine (allosteric activator); Haloarcula vallismortis [Jensen 1988]
- L-leucine (activation); Haloarcula vallismortis, Bacillus subtilis, Corynebacterium glutamicum [Jensen 1988, Fischer 1987, Hagino 1974]
- L-methionine (1 mM, 1.6fold activation); Amycolatopsis methanolica [Euverink 1995]
- L-methionine (activation); Haloarcula vallismortis, Bacillus subtilis, Corynebacterium glutamicum [Jensen 1988, Fischer 1987, Riepl 1979, Riepl 1978, Hagino 1974]
- L-Phe (allosteric activator, activation above 0.1 mM); Mycobacterium tuberculosis [Prakash 2005]
- L-Trp (allosteric activator, activation above 0.1 mM); Mycobacterium tuberculosis [Prakash 2005]
- L-tryptophan (activation); Sphingomonas paucimobilis [Krauss 1980]
- L-tryptophan (activation, Ka: 0.56 mM); Candida maltosa [Bode 1985]
- L-Tyr (allosteric activator, activation above 0.1 mM); Mycobacterium tuberculosis [Prakash 2005]
- L-tyrosine (0.1 mM, 24fold activation); Acinetobacter calcoaceticus [Ahmad 1988]
- L-tyrosine (1 mM, 6fold activation); Corynebacterium glutamicum [Hagino 1974]
- L-tyrosine (Ka: 410 mM); Amycolatopsis methanolica [Euverink 1995]
- L-tyrosine (activation); Haloarcula vallismortis, Sphingomonas paucimobilis, Cupriavidus necator, Corynebacterium glutamicum, Pseudomonas sp. [Jensen 1988, Krauss 1980, Friedrich 1976b, Hagino 1974, Cerutti 1965]
- L-tyrosine (enzyme activation by 70% at 1 mM); Archaeoglobus fulgidus [Lim 2009]
- methyl L-phenylalaninate (activation); Sphingomonas paucimobilis [Krauss 1980]
- N-acetyl-L-Phe (activation); Sphingomonas paucimobilis [Krauss 1980]
- p-aminophenylalanine (activation); Corynebacterium glutamicum [Hagino 1974]
- Tyr (1 mM, 70% increase in activity); Archaeoglobus fulgidus [Lim 2009]
- tyrosine; Methanococcus maripaludis [Porat 2004]

Inhibitors (-):
- changes in the ESRP sequence, involved in allosteric binding of phenylalanine, lead to desensitization to inhibition by phenylalanine, permitting the overproduction of the amino aid in vivo; Buchnera aphidicola [Jimenez 2000]
- 2,4-Dihydroxybenzoate; Salmonella enterica subsp. enterica serovar Typhimurium [Schmit 1970]
- 2-methyl-DL-tyrosine (1 mM, 23% inhibition); Candida maltosa [Bode 1985]
- 3-phenylpropanoate; Escherichia coli [Dopheide 1972]
- 4-methyltryptophan; Corynebacterium glutamicum [Hagino 1974]
- 5,5'-dithiobis(2-nitrobenzoate); Escherichia coli [Davidson 1987]
- 5-Fluorotryptophan; Candida maltosa [Bode 1985]
- 5-Methyltryptophan; Corynebacterium glutamicum [Hagino 1974]
- 6-Fluorotryptophan; Corynebacterium glutamicum [Hagino 1974]
- alpha-oxo-1-carboxy-4-tetrahydrothiopyranpropanoic acid S-oxide; Escherichia coli [Bushweller 1989]
- alpha-oxo-1-carboxy-5,6-dihydrothiopyranpropanoic acid S-oxide; Escherichia coli [Bushweller 1989]
- cis-aconitate; Escherichia coli [Baldwin 1983]
- citrate; Escherichia coli [Baldwin 1983]
- Cu2+ (0.1 mM, 100% inhibition); Cupriavidus necator [Friedrich 1976a]
- D-tryptophan; Candida maltosa [Bode 1985]
- Fe2+ (0.1 mM, 85% inhibition); Cupriavidus necator [Friedrich 1976a]
- Hg2+ (0.1 mM, 94% inhibition); Cupriavidus necator [Friedrich 1976a]
- KCl; Escherichia coli [Gething 1976]
- L-Phe (at concentration up to 0.1 mM); Mycobacterium tuberculosis [Prakash 2005]
- L-Phe (feedback-inhibition); Methanocaldococcus jannaschii [Kleeb 2006]
- L-phenylalanine; Escherichia coli, Acinetobacter calcoaceticus, Bacillus subtilis, Cupriavidus necator, Salmonella enterica subsp. enterica serovar Typhimurium, Pseudomonas sp., Methanococcus maripaludis [Gething 1976, Ahmad 1988, Fischer 1987, Riepl 1978, Friedrich 1976b, Dopheide 1972, Schmit 1969, Cerutti 1965, Porat 2004]
- L-phenylalanine (0.05 mM, 50% inhibition); Corynebacterium glutamicum [Hagino 1974]
- L-phenylalanine (1 mM, 48% inhibition, Ki: 670 mM); Amycolatopsis methanolica [Euverink 1995]
- L-phenylalanine (feedback inhibition); Escherichia coli [Zhang 2000]
- L-phenylalanine (feedback inhibition, Ser99 is involved, mutants S99M, S99T, S99A, S99C, or S99L are not sensitive to inhibition); Corynebacterium glutamicum [Hsu 2004]
- L-phenylalanine (feedback inhibition. PDT of Escherichia coli WSH-Z06 is almost completely inhibited by 10 mM L-phenylalanine (92.9% activity loss). PDT of Escherichia coli WSH-Z06 (pAP-B03) exhibits strong resistance to 200 mM L-phenylalanine, manifested by the high residual activities (10 mM L-phenylalanine with only 7.1% loss of activity)); Escherichia coli [Zhou 2010]
- L-phenylalanine (feedback regulation wild-type, mutant enzyme MTR1 (PDT S298I) shows a reduced feedback sensitivity, resulting in phenylalanine accumulation; inhibits activity of wild-type enzyme, mutant enzyme shows reduced feedback sensitivity, accumulation of L-phenylalanine); Oryza sativa [Yamada 2008]
- L-phenylalanine (inhibits activity at 5 microM, competitive inhibition); Archaeoglobus fulgidus [Lim 2009]
- L-phenylalanine (one phenylalanine-binding site per subunit); Escherichia coli [Davidson 1987]
- L-Trp (at concentration up to 0.1 mM); Mycobacterium tuberculosis [Prakash 2005]
- L-tryptophan; Bacillus subtilis, Cupriavidus necator [Fischer 1987, Friedrich 1976b]
- L-tryptophan (0.1 mM, 100% inhibition); Corynebacterium glutamicum [Hagino 1974]
- L-tryptophan (0.2 mM, 65% inhibition); Haloarcula vallismortis [Jensen 1988]
- L-Tyr (at concentration up to 0.1 mM); Mycobacterium tuberculosis [Prakash 2005]
- L-tyrosine (1 mM, 66% inhibition); Candida maltosa [Bode 1985]
- m-Chlorophenylalanine; Escherichia coli [Dopheide 1972]
- m-Fluorophenylalanine; Acinetobacter calcoaceticus, Cupriavidus necator, Escherichia coli [Ahmad 1988, Friedrich 1976b, Dopheide 1972]
- m-hydroxyphenylalanine; Escherichia coli [Dopheide 1972]
- N-carbobenzoxyphenylalanine; Escherichia coli [Dopheide 1972]
- N-ethylmaleimide; Escherichia coli [Davidson 1987]
- NaCl; Escherichia coli [Gething 1976]
- NaCl (enzyme activity is completely abolished in the presence of 200 mM and higher concentrations of NaCl); Mycobacterium tuberculosis [Prakash 2005]
- Ni2+ (0.1 mM, 83% inhibition); Cupriavidus necator [Friedrich 1976a]
- o-chlorophenylalanine; Escherichia coli [Dopheide 1972]
- o-Fluorophenylalanine; Escherichia coli [Dopheide 1972]
- o-hydroxyphenylalanine; Escherichia coli [Dopheide 1972]
- p-Chlorophenylalanine; Escherichia coli [Dopheide 1972]
- p-Fluorophenylalanine; Acinetobacter calcoaceticus, Cupriavidus necator, Escherichia coli [Ahmad 1988, Friedrich 1976b, Dopheide 1972]
- Phe (0.005 mM, 66% inhibition, competitive with prephenate); Archaeoglobus fulgidus [Lim 2009]
- tetrathionate; Escherichia coli [Davidson 1987]
- trans-aconitate; Escherichia coli [Baldwin 1983]
- Zn2+ (0.1 mM, 58% inhibition); Cupriavidus necator [Friedrich 1976a]

References:
[Friedrich 1976a] Friedrich, B.; Friedrich, C.G.; Schlegel, H.G. Purification and properties of chorismate mutase-prephenate dehydratase and prephenate dehydrogenase from Alcaligenes eutrophus (1976), J. Bacteriol., 126, 712-722.
[Gething 1976] Gething, M.J.; Davidson, B.E.; Dopheide, T.A.A. Chorismate mutase/prephenate dehydratase from Escherichia coli K12. 1. The effect of NaCl and its use in a new purification involving affinity chromatography on sepharosyl-phenylalanine (1976), Eur. J. Biochem., 71, 317-325.
[Stewart 1991] Stewart, J.; Wilson, D.B.; Ganem, B. Chorismate mutase/prephenate dehydratase from Escherichia coli: subcloning, overproduction and purification (1991), Tetrahedron, 47, 2573-2577.
[Ahmad 1988] Ahmad, S.; Wilson, A.T.; Jensen, R.A. Chorismate mutase: prephenate dehydratase from Acinetobacter calcoaceticus. Purification, properties and immunological cross-reactivity (1988), Eur. J. Biochem., 176, 69-79.
[Zhang 1998] Zhang, S.; Pohnert, G.; Kongsaeree, P.; Wilson, D.B.; Clardy, J.; Ganem, B. Chorismate mutase-prephenate dehydratase from Escherichia coli. Study of catalytic and regulatory domains using genetically engineered proteins (1998), J. Biol. Chem., 273, 6248-6253.
[Davidson 1987] Davidson, B.E. Chorismate mutase-prephenate dehydratase from Escherichia coli (1987), Methods Enzymol., 142, 432-439.
[Bertaux 1991] Bertaux, S.; Harrison, R.G. Purification of prephenate dehydratase from Corynebacterium glutamicum by affinity chromatography (1991), Prep. Biochem., 21, 269-275.
[Jensen 1988] Jensen, R.A.; d'Amato, T.A.; Hochstein, L.I. An extreme-halophile archaebacterium possesses the interlock type or prephenate dehydratase characteristic of gram-positive eubacteria (1988), Arch. Microbiol., 148, 365-371.
[Fischer 1987] Fischer, R.; Jensen, R. Prephenate dehydratase (monofunctional) (1987), Methods Enzymol., 142, 507-512.
[Follettie 1986] Follettie, M.T.; Sinskey, A.J. Molecular cloning and nucleotide sequence of the Corynebacterium glutamicum pheA gene (1986), J. Bacteriol., 167, 695-702.
[Ozaki 1985] Ozaki, A.; Katsumata, R.; Oka, T.; Furuya, A. Cloning of the genes concerend in phenylalanine biosynthesis in Corynebacterium glutamicum and its application to breeding of a phenylalanine producing strain (1985), Agric. Biol. Chem., 49, 2925-2930.
[Bode 1985] Bode, R.; Melo, C.; Birnbaum, D. Regulation of chorismate mutase, prephenate dehydrogenase and prephenate dehydratase of Candida maltosa (1985), J. Basic Microbiol., 25, 291-298.
[Baldwin 1983] Baldwin, G.S.; Davidson, B.E. Kinetic studies on the mechanism of chorismate mutase/prephenate dehydratase from Escherichia coli K12 (1983), Biochim. Biophys. Acta, 742, 374-383.
[Baldwin 1981] Baldwin, G.S.; McKenzie, G.H.; Davidson, B.E. The self-association of chorismate mutase/prephenate dehydratase from Escherichia coli K12 (1981), Arch. Biochem. Biophys., 211, 76-85.
[Krauss 1980] Krauss, G.; Suessmuth, R.; Lingens, F. [A prephenate dehydratase from Flavobacterium devorans stimulated by aromatic amino acids (author s transl) (1980), Hoppe-Seyler's Z. Physiol. Chem., 361, 809-818.
[Riepl 1979] Riepl, R.G.; Glover, G.I. Regulation and state of aggregation of Bacillus subtilis prephenate dehydratase in the presence of allosteric effectors (1979), J. Biol. Chem., 254, 10321-10328.
[Riepl 1978] Riepl, R.G.; Glover, G.I. Purification of Prephenate dehydratase from Bacillus subtilis (1978), Arch. Biochem. Biophys., 191, 192-197.
[Friedrich 1976b] Friedrich, C.G.; Friedrich, B.; Schlegel, H.G. Regulation of Chorismate mutase-prephenate dehydratase and prephenate dehydrogenase from alcaligenes eutrophus (1976), J. Bacteriol., 126, 723-732.
[Hagino 1974] Hagino, H.; Nakayama, K. Regulatory properties of prephenate dehydrogenase and prephenate dehydratase from Corynebacterium glutamicum (1974), Agric. Biol. Chem., 38, 2367-2376.
[Dopheide 1972] Dopheide, T.A.A.; Crewther, P.; Davidson, B.E. Chorismate mutase-prephenate dehydratase from Escherichia coli K-12. II. Kinetic properties (1972), J. Biol. Chem., 247, 4447-4452.
[Davidson 1972] Davidson, B.E.; Blackburn, E.H.; Dopheide, T.A.A. Chorismate mutase-prephenate dehydratase from Escherichia coli K-12. I. Purification, molecular weight, and amino acid composition (1972), J. Biol. Chem., 247, 4441-4446.
[Schmit 1970] Schmit, J.C.; Artz, S.W.; Zalkin, H. Chorismate mutase-prephenate dehydratase. Evidence for distinct catalytic and regulatory sites (1970), J. Biol. Chem., 245, 4019-4027.
[Schmit 1969] Schmit, J.C.; Zalkin, H. Chorismate mutase-prephenate dehydratase. Partial purification and properties of the enzyme from Salmonella typhimurium (1969), Biochemistry, 8, 174-181.
[Cerutti 1965] Cerutti, P.; Guroff, G. Enzymatic formation of phenylpyruvic acid in Pseudomonas sp. (ATCC11299a) and its regulation (1965), J. Biol. Chem., 240, 3034-3038.
[Bushweller 1989] Bushweller, J.H.; Bartlett, P.A. Sulfoxide analogues of dihydro- and tetrahydroprephenate as inhibitors of prephenate dehydratase (1989), J. Org. Chem., 54, 2404-2409.
[Xia 1991] Xia, T.; Ahmad, S.; Zhao, G.; Jensen, R.A. A single cyclohexadienyl dehydratase specifies the prephenate dehydratase and arogenate dehydratase components of one of two independent pathways to L-phenylalanine in Erwinia herbicola (1991), Arch. Biochem. Biophys., 286, 461-465.
[Nelms 1992] Nelms, J.; Edwards, R.M.; Warwick, J.; Fotheringham, I. Novel mutations in the pheA gene of Escherichia coli K-12 which result in highly feedback inhibition-resistant variants of chorismate mutase/prephenate dehydratase (1992), Appl. Environ. Microbiol., 58, 2592-2598.
[Ikeda 1993] Ikeda, M.; Ozaki, A.; Katsumata, R. Phenylalanine production by metabolically engineered Corynebacterium glutamicum with the pheA gene of Escherichia coli (1993), Appl. Microbiol. Biotechnol., 39, 318-323.
[Vrijbloed 1995] Vrijbloed, J.W.; Hylckama Vlieg, J.; Put, J.; Hessels, G.I.; Dijkhuizen, L. Molecular cloning with a pMEA300-derived shuttle vector and characterization of the Amycolatopsis methanolica prephenate dehydratase gene (1995), J. Bacteriol., 177, 6666-6669.
[Euverink 1995] Euverink, G.J.W.; Wolters, D.J.; Dijkhuizen, L. Prephenate dehydratase of the actinomycete Amycolatopsis methanolica: purification and characterization of wild-type and deregulated mutant proteins (1995), Biochem. J., 308, 313-320.
[Chan 1996] Chan, M.S.; Hsu, W.H. Cloning of m-fluorophenylalanine-resistant gene and mutational analysis of feedback-resistant prephenate dehydratase from Corynebacterium glutamicum (1996), Biochem. Biophys. Res. Commun., 219, 537-542.
[Fischer 1991] Fischer, R.S.; Zhao, G.; Jemsen, R.A. Cloning, sequencing, and expression of the P-protein gene (pheA) of Pseudomonas stutzeri in Escherichia coli: implications for evolutionary relationships in phenylalanine biosynthesis (1991), J. Gen. Microbiol., 137, 1293-1301.
[Hsu 2004] Hsu, S.K.; Lin, L.L.; Lo, H.H.; Hsu, W.H. Mutational analysis of feedback inhibition and catalytic sites of prephenate dehydratase from Corynebacterium glutamicum (2004), Arch. Microbiol., 181, 237-244.
[Zhang 2000] Zhang, S.; Wilson, D.B.; Ganem, B. Probing the catalytic mechanism of prephenate dehydratase by site-directed mutagenesis of the Escherichia coli P-protein dehydratase domain (2000), Biochemistry, 39, 4722-4728.
[Jimenez 2000] Jimenez, N.; Gonzalez-Candelas, F.; Silva, F.J. Prephenate dehydratase from the aphid endosymbiont (Buchnera) displays changes in the regulatory domain that suggest its desensitization to inhibition by phenylalanine (2000), J. Bacteriol., 182, 2967-2969.
[Liberles 2005] Liberles, J.S.; Thorolfsson, M.; Martinez, A. Allosteric mechanisms in ACT domain containing enzymes involved in amino acid metabolism (2005), Amino Acids, 28, 1-12.
[Prakash 2005] Prakash, P.; Pathak, N.; Hasnain, S.E. pheA (Rv3838c) of Mycobacterium tuberculosis encodes an allosterically regulated monofunctional prephenate dehydratase that requires both catalytic and regulatory domains for optimum activity (2005), J. Biol. Chem., 280, 20666-20671.
[Vivan 2006] Vivan, A.L.; Dias, M.V.; Schneider, C.Z.; Filgueira De Azevedo, W.J.; Basso, L.A.; Santos, D.S. Crystallization and preliminary X-ray diffraction analysis of prephenate dehydratase from Mycobacterium tuberculosis H37Rv (2006), Acta Crystallogr. Sect. F, 62, 357-360.
[Kleeb 2006] Kleeb, A.C.; Kast, P.; Hilvert, D. A monofunctional and thermostable prephenate dehydratase from the archaeon Methanocaldococcus jannaschii (2006), Biochemistry, 45, 14101-14110.
[Tan 2007] Tan, K.; Li, H.; Zhang, R.; Gu, M.; Clancy, S.T.; Joachimiak, A. Structures of open (R) and close (T) states of prephenate dehydratase (PDT)-implication of allosteric regulation by L-phenylalanine (2007), J. Struct. Biol., 162, 94-107.
[Warpeha 2006] Warpeha, K.M.; Lateef, S.S.; Lapik, Y.; Anderson, M.; Lee, B.S.; Kaufman, L.S. G-protein-coupled receptor 1, G-protein Galpha-subunit 1, and prephenate dehydratase 1 are required for blue light-induced production of phenylalanine in etiolated Arabidopsis (2006), Plant Physiol., 140, 844-855.
[Chavez-Bejar 2008] Chavez-Bejar, M.I.; Lara, A.R.; Lopez, H.; Hernandez-Chavez, G.; Martinez, A.; Ramirez, O.T.; Bolivar, F.; Gosset, G. Metabolic engineering of Escherichia coli for L-tyrosine production by expression of genes coding for the chorismate mutase domain of the native chorismate mutase-prephenate dehydratase and a cyclohexadienyl dehydrogenase from Zymomonas mobilis (2008), Appl. Environ. Microbiol., 74, 3284-3290.
[Lim 2009] Lim, S.; Springstead, J.R.; Yu, M.; Bartkowski, W.; Schroeder, I.; Monbouquette, H.G. Characterization of a key trifunctional enzyme for aromatic amino acid biosynthesis in Archaeoglobus fulgidus (2009), Extremophiles, 13, 191-198.
[Yamada 2008] Yamada, T.; Matsuda, F.; Kasai, K.; Fukuoka, S.; Kitamura, K.; Tozawa, Y.; Miyagawa, H.; Wakasa, K. Mutation of a rice gene encoding a phenylalanine biosynthetic enzyme results in accumulation of phenylalanine and tryptophan (2008), Plant Cell, 20, 1316-1329.
[Vivan 2008] Vivan, A.L.; Caceres, R.A.; Abrego, J.R.; Borges, J.C.; Ruggiero Neto, J.; Ramos, C.H.; de Azevedo, W.F.; Basso, L.A.; Santos, D.S. Structural studies of prephenate dehydratase from Mycobacterium tuberculosis H37Rv by SAXS, ultracentrifugation, and computational analysis (2008), Proteins, 72, 1352-1362.
[Van Vleet 2010] Van Vleet, J.; Kleeb, A.; Kast, P.; Hilvert, D.; Cleland, W.W. 13C isotope effect on the reaction catalyzed by prephenate dehydratase (2010), Biochim. Biophys. Acta, 1804, 752-754.
[Zhou 2010] Zhou, H.; Liao, X.; Wang, T.; Du, G.; Chen, J. Enhanced l-phenylalanine biosynthesis by co-expression of pheA(fbr) and aroF(wt) (2010), Biores. Technol., 101, 4151-4156.
[Tzin 2009] Tzin, V.; Malitsky, S.; Aharoni, A.; Galili, G. Expression of a bacterial bi-functional chorismate mutase/prephenate dehydratase modulates primary and secondary metabolism associated with aromatic amino acids in Arabidopsis (2009), Plant J., 60, 156-167.
[Battilana 2009] Battilana, J.; Costantini, L.; Emanuelli, F.; Sevini, F.; Segala, C.; Moser, S.; Velasco, R.; Versini, G.; Stella Grando, M. The 1-deoxy-D: -xylulose 5-phosphate synthase gene co-localizes with a major QTL affecting monoterpene content in grapevine (2009), Theor. Appl. Genet., 118, 653-669.
[Sharma 2011] Sharma, V.; Joshi, R.; Gulati, A. Seasonal clonal variations and effects of stresses on quality chemicals and prephenate dehydratase enzyme activity in tea (Camellia sinensis) (2011), Eur. Food Res. Technol., 232, 307-317.
[Bross 2011] Bross, C.D.; Corea, O.R.; Kaldis, A.; Menassa, R.; Bernards, M.A.; Kohalmi, S.E. Complementation of the pha2 yeast mutant suggests functional differences for arogenate dehydratases from Arabidopsis thaliana (2011), Plant Physiol. Biochem., 49, 882-890.
[Porat 2004] Porat, I.; Waters, B.W.; Teng, Q.; Whitman, W.B. Two biosynthetic pathways for aromatic amino acids in the archaeon Methanococcus maripaludis (2004), J. Bacteriol., 186, 4940-4950.
[Shin 2014] Shin, M.H.; Ku, H.K.; Song, J.S.; Choi, S.; Son, S.Y.; Kim, H.D.; Kim, S.K.; Park, I.Y.; Lee, S.J. X-ray structure of prephenate dehydratase from Streptococcus mutans (2014), J. Microbiol., 52, 490-495.
[Liu 2013] Liu, S.; Xiao, M.; Zhang, L.; Xu, J.; Ding, Z.; Gu, Z.; Shi, G. Production of L-phenylalanine from glucose by metabolic engineering of wild type Escherichia coli W3110 (2013), Process Biochem., 48, 413-419.
[Wu 2018] Wu, W.B.; Guo, X.L.; Zhang, M.L.; Huang, Q.G.; Qi, F.; Huang, J.Z. Enhancement of L-phenylalanine production in Escherichia coli by heterologous expression of Vitreoscilla hemoglobin (2018), Biotechnol. Appl. Biochem., 65, 476-483 .
[El-Azaz 2016] El-Azaz, J.; de la Torre, F.; Avila, C.; Canovas, F.M. Identification of a small protein domain present in all plant lineages that confers high prephenate dehydratase activity (2016), Plant J., 87, 215-229 .